colibactin (cpd46210) in ModelSEED biochemistry

formula C37H38N8O7S2, charge 0, mass 770.877; SMILES C[C@H]1CCC(C2=C(CC(=O)NCC(=O)c3csc(C(=O)C(=O)c4csc(CNC(=O)CC5=C(C6=N[C@@H](C)CC6)C(=O)NC56CC6)n4)n3)C3(CC3)NC2=O)=N1; InChIKey ZWKHDAZPVITMAI-ROUUACIJSA-N

MetaCyc CPD-22719

Formed in:
- colibactin with hydrolized cyclopropane groups => 2 H2O + colibactin (rxn59070)
Consumed in:
- NH3 + colibactin => H2O + H+ + precolibactin 16b (rxn60300)